# Tor2a
Organism: Rattus norvegicus
Protein name: Torsin-2A

Receptors in cell-cell communication lists:
Atp5f1b (ATP synthase F(1) complex catalytic subunit beta, mitochondrial): listed by ConnectomeDB2025; PMID 30552345